Regulon: MtlR regulon
Organism: Bacillus pumilus SAFR-032
Source: RegPrecise 3
Regulator type: Transcription factor
Regulation mode: activator
Size: 4 genes in 2 operons
Method: comparative genomics reconstruction; positions are relative to the first gene's start codon
Biological process: Mannitol utilization
Effector: MtlA, mannitol-specific enzyme IICB PTS component; HPr, phosphocarrier protein
Regulator family: BglG
Regulator locus tag: BPUM_0388
Regulog: MtlR - Bacillales

Regulated operons:
Operon mtlR
  Site: TTGTCACA-(5)-TGTGCCAA at -111 (score 7.6)
  mtlR (BPUM_0388): Transcriptional activator of mannitol metabolism, BglG family
Operon mtlA-mtlF-mtlD
  Site: TTGTCACA-(5)-AGTGACAA at -156 (score 8.1)
  mtlA (BPUM_0369): PTS system, mannitol-specific IIC component (EC 2.7.1.69) / PTS system, mannitol-specific IIB component (EC 2.7.1.69)
  mtlF (BPUM_0370): PTS system, mannitol-specific IIA component (EC 2.7.1.69)
  mtlD (BPUM_0371): Mannitol-1-phosphate 5-dehydrogenase (EC 1.1.1.17)
